# small nucleolar RNA SNORA74
KEGG ortholog K14932
Symbol: SNORA74, U19

[Functional classification]
  KEGG Orthology (KO) > Brite Hierarchies > Protein families: genetic information processing > Ribosome biogenesis
  KEGG Orthology (KO) > Brite Hierarchies > RNA family > Non-coding RNAs
  Ribosome biogenesis > Related small nucleolar RNAs > Box H/ACA snoRNAs > SnoRNAs involved in processing reactions
  Non-coding RNAs > Small non-coding RNA > Small nucleolar RNA

[Genes in model organisms]
  Homo sapiens (human): SNORA74C-1, SNORA74D, SNORA74C-2, 124906140, SNORA74A, SNORA74B
  Mus musculus (house mouse): Gm23946, Snora74a
  Rattus norvegicus (rat): 120097670, Snora74a

[References]
  Chen S et al. SIRT7-dependent deacetylation of the U3-55k protein controls pre-rRNA processing. Nat Commun 7:10734 (2016) PMID:26867678
